One subsystem of iUTI89_1310, a genome-scale metabolic model of Escherichia coli UTI89: 1 reaction and 1 gene.

1. Deoxyadenylate kinase, EC 2.7.4.11, 2.7.4.13, 2.7.4.3
   ATP + DAMP <=> ADP + DADP  (cytosol)
   Genes: adk [UTI89_C0502]

Subsystem: purine metabolism